A KEGG ortholog group

[Pathways]
- Ribosome (map03010)
- Coronavirus disease - COVID-19 (map05171)

[Functional classification]
- KEGG Orthology (KO) > Brite Hierarchies > Protein families: genetic information processing > Ribosome
- Ribosome > Ribosomal proteins > Eukaryotes > Large subunit
- Ribosome > Ribosomal proteins > Archaea > Large subunit
- Ribosomal proteins [br01610.html] > Ribosomal proteins in prokaryotes and eukaryotes

The ortholog described above: large subunit ribosomal protein L31e
KEGG ortholog K02910
Symbol: RP-L31e, RPL31

[Genes in model organisms]
- Homo sapiens (human): RPL31
- Mus musculus (house mouse): Rpl31, Rpl31-ps12
- Drosophila melanogaster (fruit fly): RpL31
- Caenorhabditis elegans (nematode): rpl-31
- Saccharomyces cerevisiae (budding yeast): RPL31A, RPL31B
- Arabidopsis thaliana (thale cress): AT2G19740, AT4G26230, AT5G56710
- Rattus norvegicus (rat): Rpl31l2, Rpl31l15, 100910017, 100912756, 102550734, 102557182, Rpl31l11, Rpl31l16, Rpl31l14, Rpl31l12, 120093557, 120095009, 120096991, Rpl31l9, Rpl31l7, Rpl31-ps11, Rpl31l6, Rpl31, Rpl31l1, Rpl31l10
- Danio rerio (zebrafish): rpl31
- Schizosaccharomyces pombe (fission yeast): rpl31
- Oryza sativa japonica (Japanese rice): 4330533, 4340887, 4345976

[Cross-references]
- COG: COG2097
- GO: 0022625

[References]
- Peisker K et al. Ribosome-associated complex binds to ribosomes in close proximity of Rpl31 at the exit of the polypeptide tunnel in yeast. Mol Biol Cell 19:5279-88 (2008) doi:10.1091/mbc.E08-06-0661
